A lipid-related gene of Arabidopsis thaliana (LIPID MAPS Proteome Database).

EC Number: 3.4.23.-
Summary: Encodes an aspartic proteinase that forms a heterodimer and is stable over a broad pH range (ph 3-8).
Biophysicochemical Properties: pH dependence: Optimum pH is 5.0-6.0 with insulin B chain as substrate and at 37 degrees Celsius. {ECO:0000269 PubMed:20079503};
Function: Involved in the breakdown of propeptides of storage proteins in protein-storage vacuoles (By similarity). Possesses aspartic protease activity in vitro. {ECO:0000250, ECO:0000269 PubMed:20079503}.
Induction: By light and during senescence. {ECO:0000269 PubMed:12230581, ECO:0000269 PubMed:12947053}.
Similarity: Belongs to the peptidase A1 family. {ECO:0000305}.
Similarity: Contains 1 saposin B-type domain. {ECO:0000255 PROSITE-ProRule:PRU00415}.
Subcellular Location: Vacuole {ECO:0000269 PubMed:17012602}. Note=Located in protein storage vacuoles (PSV) of the embryo.
Tissue Specificity: Expressed in roots, leaves, stems, petals, carpels, seed pods and dry seeds. {ECO:0000269 PubMed:12230581}.
Reactome pathways: Adaptive Immune System; Immune System; MHC class II antigen presentation
GO function: aspartic-type endopeptidase activity (IEA); endopeptidase activity (IDA)
GO process: lipid metabolic process (IEA); proteolysis (IDA); response to cytokinin (IDA); response to salt stress (IEP)
GO component: cytosol (IDA); plasmodesma (IDA); vacuole (IDA)
Domains: Aspartic peptidase; Aspartic peptidase domain; Aspartic peptidase, active site; Saposin B; Saposin-like; Saposin-like type B, 1; Saposin-like type B, 2

Name of this entry: APA1, aspartic proteinase A1 (Arabidopsis thaliana).